Npas1 (MGI:MGI:109205)
Organism: Mus musculus
Type: Gene Ontology causal activity model

Annotated activities:
- Npas1 acts causally upstream of or within maternal behavior [genetic interaction: PMID 15347806]
- Npas1 acts causally upstream of or within startle response [genetic interaction: PMID 15347806]
- Npas1 acts causally upstream of or within negative regulation of transcription by RNA polymerase II [direct assay: PMID 15635607]
- Npas1 has protein binding; input Arnt [physical interaction: PMID 27782878]
Other statements:
- Npas1 (located in nucleus (part of cerebral cortex; part of CNS neuron (sensu Vertebrata))) [direct assay: PMID 15635607]
- Npas1 (located in nucleus (part of globus pallidus)) [direct assay: PMID 20181579]
- Npas1 (located in nucleus (part of olfactory lobe; part of CNS neuron (sensu Vertebrata))) [direct assay: PMID 15635607]
- Npas1 (located in nucleus) [direct assay: PMID 15347806]